MNXR119196: protein-N(pi)-phosphohistidine--trehalose phosphotransferase

Reaction: alpha,beta-trehalose (MNXM1364186) [side 1] + an [HPr protein]-Npi-phospho-L-histidine (MNXM162243) [side 2] = alpha,beta-trehalose 6-phosphate (MNXM148870) [side 2] + an [HPr]-L-histidine (MNXM162244) [side 2]
Mass and charge balanced. Transport between compartments.
Compounds:
- alpha,beta-trehalose (MNXM1364186; chebi:39244), C12H22O11, charge 0, SMILES OC[C@H]1O[C@@H](O[C@H]2O[C@H](CO)[C@@H](O)[C@H](O)[C@H]2O)[C@H](O)[C@@H](O)[C@@H]1O
- an [HPr protein]-Npi-phospho-L-histidine (MNXM162243; metacycM:Hpr-pi-phospho-L-histidines), C6H6N3O4P*2, charge -2, SMILES [*]N[C@@H](CC1=CN=CN1P(=O)([O-])[O-])C([*])=O
- alpha,beta-trehalose 6-phosphate (MNXM148870; metacycM:CPD-16162), C12H21O14P, charge -2, SMILES O=P([O-])([O-])OC[C@H]1O[C@@H](O[C@H]2O[C@H](CO)[C@@H](O)[C@H](O)[C@H]2O)[C@H](O)[C@@H](O)[C@@H]1O
- an [HPr]-L-histidine (MNXM162244; metacycM:Hpr-Histidine), C6H7N3O*2, charge 0, SMILES [*]N[C@@H](CC1=CNC=N1)C([*])=O
EC numbers: 2.7.1.201 (protein-N(pi)-phosphohistidine--trehalose phosphotransferase)

The same reaction in each source database:
- MetaCyc RXN-15180: an [HPr protein]-Npi-phospho-L-histidine [inside] + alpha,beta-trehalose [outside] => alpha,beta-trehalose 6-phosphate [inside] + an [HPr]-L-histidine [inside]
